Pathway figure: Protected complex of biofactors and antioxidants improved growth performance and modulated the immunometabolic phenotype of broiler chickens undergoing early life stress
Paper: A protected complex of biofactors and antioxidants improved growth performance and modulated the immunometabolic phenotype of broiler chickens undergoing early life stress. C. Bortoluzzi, et al. Poult Sci. 2021 Jul;100(7):101176. PMC8187249, F2
Automatic matches of the figure's words to Homo sapiens gene names (unchecked): SIRT1, STAT3, IL23R, TIRAP, TRAF2, TLR7

Caption: Summary of FOXO signaling during oxidative stress resistance. Shown here are the kinome peptide array and oxidative stress (smaller diagram at the lower left) results that were activated or deactivated by the supplementation of a complex of biofactors and antioxidants. Pathway diagram adapted from data in the KEGG pathway database ().
